MNXR147694: cyclopentanone monooxygenase

Reaction: cyclopentanone + H(+) + O2 + NADPH = NADP(+) + gamma-valerolactone + H2O
Mass and charge balanced.
Compounds:
- cyclopentanone (MNXM1658; chebi:16486), C5H8O, charge 0, SMILES O=C1CCCC1
- H(+) (MNXM1; mnx:PROTON), H, charge 1, SMILES [H+]
- O2 (MNXM735438; chebi:15379), O2, charge 0, SMILES O=O
- NADPH (MNXM738702; chebi:57783), C21H26N7O17P3, charge -4, SMILES NC(=O)C1=CN([C@@H]2O[C@H](COP(=O)([O-])OP(=O)([O-])OC[C@H]3O[C@@H](N4C=NC5=C4N=CN=C5N)[C@H](OP(=O)([O-])[O-])[C@@H]3O)[C@@H](O)[C@H]2O)C=CC1
- NADP(+) (MNXM5; chebi:58349), C21H25N7O17P3, charge -3, SMILES NC(=O)C1=CC=C[N+]([C@@H]2O[C@H](COP(=O)([O-])OP(=O)([O-])OC[C@H]3O[C@@H](N4C=NC5=C4N=CN=C5N)[C@H](OP(=O)([O-])[O-])[C@@H]3O)[C@@H](O)[C@H]2O)=C1
- gamma-valerolactone (MNXM733968; chebi:48569), C5H8O2, charge 0, SMILES CC1CCC(=O)O1
- H2O (WATER; mnx:WATER), H2O, charge 0, SMILES [H]O[H]
EC numbers: 1.14.13.16 (cyclopentanone monooxygenase)

The same reaction in each source database:
- SABIO-RK 2469: H+ + NADPH + O2 + Cyclopentanone = H2O + NADP+ + 5-Valerolactone
